Subversion of the actin cytoskeleton during viral infection
Subversion of the actin cytoskeleton during viral infection. Matthew P. Taylor, et al. Nat Rev Microbiol. ;9(6):427-439. PMC3229036, F2

E-cadherins, integrins or guanylyl-nucleotide-binding protein (G protein)-coupled receptors (GPCRs) activate SRC, which phosphorylates focal adhesion kinase 1 (FAK1). FAK1 promotes the formation of protrusive actin structures by activating RHO-family GTPases such as RAC1 and cell division cycle 42 (CDC42). The downstream effectors of RHO-family GTPases are: Wiscott–Aldrich syndrome protein (WASP)–WASP-family verprolin-homologous protein (WAVE) proteins, Diaphanous-related formins (mDIA proteins; also known as DRF or DIAPH proteins) and kinases such as PAKs and RHO-associated protein kinases (ROCKs). WASP–WAVE proteins stimulate the activation of the ARP2/3 complex. PAKs and ROCKs contribute to the formation of actin filaments by inactivating cofilin via phosphorylation of LIM domain kinases (LIMKs). mDIA stimulates the nucleation and extension of parallel actin filaments. RHOA is initially inactivated by integrin signalling via paxillin. Phosphoinositide 3-kinase (PI3K) is phosphorylated by SRC and then activates RHOA, leading to the formation of stress fibres. ABL tyrosine kinases negatively regulate the RHO–ROCK signalling pathway while activating RAC1 and WASP–WAVE (for reviews, see REFS ,). ROCK proteins also stimulate the phosphorylation of myosin regulatory light chain (MLC), thus contributing to the contractility of actin–myosin. Several viral proteins interact with this signalling machinery at multiple levels (see main text for details). Black arrows indicate direct phosphorylation or stimulation of the downstream molecule. Inhibitory or indirect interactions are shown as red or dotted lines, respectively. Stimulatory or modulatory interactions of viral proteins are indicated by black lines. Ad, adenoviruses; E4ORF4, early region ORF4 protein; EBNA2, EBV nuclear antigen 2; EBV, Epstein–Barr virus; F, fusion protein; HBV, hepatitis B virus; HPV, human papillomavirus; HSV, herpes simplex virus; HPIV-3, human parainfluenza virus 3; PRV, pseudorabies virus; RSV, Rous sarcoma virus; SV40, simian virus 40; VV, vaccinia virus;

Candidate Homo sapiens genes, from OCR of the figure and alias matching: CDH1, SRC, VV, F11, RAC1, CDC42, RHOA, ROCK1, ROCK2, LIMK1, LIMK2
Candidate Mus musculus genes, from OCR of the figure and alias matching: Cdh1, Src, Ad, F11, Rac1, Cdc42, Rhoa, Rock1, Rock2, Limk1, Limk2
